Enzyme: ribose 1-dehydrogenase (NADP+)
EC 1.1.1.115
Class: Oxidoreductases > Acting on the CH-OH group of donors > With NAD+ or NADP+ as acceptor
Systematic name: D-ribose:NADP+ 1-oxidoreductase
Also called: D-ribose dehydrogenase (NADP+); NADP+-pentose-dehydrogenase; ribose 1-dehydrogenase (NADP+)

## Reaction
D-ribose + NADP+ + H2O = D-ribonate + NADPH + H+

## Reactions in KEGG
D-Ribose + NADP+ + H2O <=> D-Ribonate + NADPH + H+ (R01079)

## Substrates
D-ribose; NADP+; H2O

## Products
D-ribonate; NADPH; H+

## Comment
Also acts, more slowly, on D-xylose and other pentoses.

## History
EC 1.1.1.115 created 1972

## References
Scher BM and Horecker BL. Pentose metabolism in Candida. 3. The triphosphopyridine nucleotide-specific polyol dehydrogenase of Candida utilis. Arch Biochem Biophys 116:117-28 (1966) PMID:4381350
Schiwara HW et al. [Sugar dehydrogenases in mammalian liver. I. Differentiation of various sugar dehydrogenases from pig liver by disc electrophoresis and ion exchange chromatography] Hoppe Seylers Z Physiol Chem 349:1575-81 (1968) PMID:4393642
